PNRC1: innate immunity interactions
Curated in InnateDB. Organism: Homo sapiens.

RORA physically associates with PNRC1 (physical association). two hybrid, PMID 15604093